Organism: Homo sapiens

Steps (the source gives no order; links and order are inferred where one step's product is used by another):

Step 1. Cholesterol is hydroxylated to 25-hydroxycholesterol
Reaction: NADPH + O2 + CHOL + H+ => 25OH-CHOL + H2O + NADP+
Location: cytosol
Catalyst: CH25H (Fe2+ cofactor) [endoplasmic reticulum membrane], steroid hydroxylase activity
The microsomal enzyme cholesterol 25-hydroxylase is a member of a lipid metabolizing enzyme family that utilizes oxygen and diiron-oxygen cofactor to hydroxylate, desaturate, epoxidate and acetylate substrates.
Where:
  CHOL = cholesterol
  25OH-CHOL = 25-hydroxycholesterol
  CH25H (Fe2+ cofactor) = complex of CH25H, Fe2+
Evidence (PubMed): 9852097
Next: step 2

Step 2. CYP7B1 7-hydroxylates 25OH-CHOL
Reaction: NADPH + O2 + 25OH-CHOL + H+ => H2O + CHOL3b,7a,25TRIOL + NADP+
Location: cytosol
Catalyst: Cytochrome P450 (CYP7B1 based) [endoplasmic reticulum membrane], oxysterol 7-alpha-hydroxylase activity
Inhibitors (-): NCOA1,2:RXRA:NR1H4:DCA,CDCA,LCHA [nucleoplasm]
25-hydroxycholesterol (25OH-CHOL) is 7alpha-hydroxylated to cholest-5-ene-3beta,7alpha,25-triol (CHOL3b,7a,25TRIOL) by CYP7B1 (cytochrome P450 7B1) (Wu et al. 1999).
Where:
  CHOL3b,7a,25TRIOL = 7alpha,25-dihydroxycholesterol
  Cytochrome P450 (CYP7B1 based) = any of CYP7B1, CYP7A1
  NCOA1,2:RXRA:NR1H4:DCA,CDCA,LCHA = complex of NR1H4:DCA,CDCA,LCHA, NCOA1, RXRA, NCOA2
  NR1H4:DCA,CDCA,LCHA = complex of NR1H4, DCA,CDCA,LCHA
  DCA,CDCA,LCHA = any of DCA, CDCA, LCHA
  DCA = deoxycholate
  CDCA = chenodeoxycholate
  LCHA = lithocholate
Evidence (PubMed): 10588945
Follows, from another pathway: FXR binds bile acids

Step 3. OSBP exchanges 25OH-CHOL with PI4P from ER membrane to Golgi membrane
Reaction: 25OH-CHOL [endoplasmic reticulum membrane] + PI4P [Golgi membrane] => PI4P [endoplasmic reticulum membrane] + 25OH-CHOL [Golgi membrane]
Catalyst: OSBP [cytosol], sterol transfer activity
Oxysterol-binding protein 1 (OSBP) is involved in lipid countertransport between the Golgi and the ER membranes. It specifically exchanges sterols such as 25-hydroxycholesterol (25OH-CHOL) with phosphatidylinositol 4-phosphate (PI4P), delivering it to the Golgi in exchange for PI4P, which is degraded by the SAC1/SACM1L phosphatases in the ER. The PH-FFAT region of OSBP is necessary for membrane tethering, which then directs forward sterol and backward PI4P transport by the ORD domain of OSBP (Mesmin et al. 2013).
Where:
  PI4P = 1-phosphatidyl-1D-myo-inositol 4-phosphate
Evidence (PubMed): 24209621
Leads on, in another pathway, to: PI4P is dephosphorylated to PI by SACM1L at the ER membrane

Step 4. OSBPs transport 25OH-CHOL from ER membrane to plasma membrane
Reaction: 25OH-CHOL [endoplasmic reticulum membrane] => 25OH-CHOL [plasma membrane]
Catalyst: OSBPs [cytosol], sterol transfer activity
Oxysterol-binding proteins (OSBPs) and OSBP-related proteins (ORPs) comprise a 12-member mammalian gene family of intracellular lipid receptors which bind oxygenated cholesterol derivatives and are thought to mediate sterol and phospholipid synthesis (Olkkonen & Li 2013, Weber-Boyvat et al. 2013). A conserved OSBP homology domain (OHD) binds sterols and lipids and a pleckstrin homology (PH) domain and two phenylalanines in an acidic tract (FFAT) motif mediate interaction with organelle membranes (Olkkonen 2015). The primary function of the protein family remains unresolved. Most (OSBPL2,3,6,7,9 and 1A), if not all of the OSBPLs are thought to bind and coordinate distribution of oxygenated cholesterol derivatives such as 25-hydroxycholesterol (25OH-CHOL). Oxysterol-binding protein 2 (OSBP2, aka ORP4) is primarily expressed in brain, and to a lesser extent in heart, skeletal muscle, spleen and kidney. It has a diffuse cytoplasmic localisation profile and is a high-affinity 25OH-CHOL binding protein (Wang et al. 2002, Suchanek et al. 2007). RNAi silencing of all OSBP2 variants in HEK293 and HeLa cells resulted in growth arrest but not cell death, suggesting OSBP2 is essential for cell proliferation and survival (Charman et al. 2014).
Where:
  OSBPs = any of OSBPL2, OSBPL3, OSBPL6, OSBPL7, OSBPL9, OSBPL1A
Evidence (PubMed): 26715851, 17428193, 23428468, 24742681, 23830809, 11802775
Leads on, in another pathway, to: PI4P is dephosphorylated to PI by SACM1L at the ER membrane

Genes (sub-pathways included) (33): ABCB11, ACOT8, ACOX2, AKR1C1, AKR1C2, AKR1C3, AKR1C4, AKR1D1, AMACR, BAAT, CH25H, CYP27A1, CYP39A1, CYP46A1, CYP7A1, CYP7B1, CYP8B1, HSD17B4, HSD3B7, NCOA1, NCOA2, NR1H4, OSBP, OSBPL1A, OSBPL2, OSBPL3, OSBPL6, OSBPL7, OSBPL9, RXRA, SCP2, SLC27A2, SLC27A5

Name of the pathway: Synthesis of bile acids and bile salts
Reactome R-HSA-192105; GO: bile acid biosynthetic process (GO:0006699)

Parent pathway: Bile acid and bile salt metabolism
Contains the pathways:
- Synthesis of bile acids and bile salts via 27-hydroxycholesterol
- Synthesis of bile acids and bile salts via 7alpha-hydroxycholesterol
- Synthesis of bile acids and bile salts via 24-hydroxycholesterol

In a healthy adult human, about 500 mg of cholesterol is converted to bile salts daily (Russell 2003). The major pathway for bile salt synthesis in the liver begins with the conversion of cholesterol to 7alpha-hydroxycholesterol. Bile salt synthesis can also begin with the synthesis of an oxysterol - 24-hydroxycholesterol or 27-hydroxycholesterol. In the body, the initial steps of these two pathways occur in extrahepatic tissues, generating intermediates that are transported to the liver and converted to bile salts via the 7alpha-hydroxycholesterol pathway. These extrahepatic pathways contribute little to the total synthesis of bile salts, but are thought to play important roles in cholesterol homeostasis (Javitt 2002).
Evidence (PubMed): 11969205, 12543708